BDKRB2 (bradykinin receptor B2)
Signalling relations curated in SPIKE. Organism: Homo sapiens.

- Member of: BDKRB (family); Rhodopsin-gamma (family)
- Upstream: TP53 activates (+) BDKRB2 by transcription regulation. Automated transfer [Riley 2008, PMID 18431400]